Automatic matches of the figure's words to Homo sapiens gene names (unchecked): 100187907, ICAM1, VCAM1, VWF, ACE2

Caption: Severe acute respiratory syndrome corona virus-2 (SARS-CoV-2) attaches to angiotensin-converting enzyme (ACE-2) receptors present on the vascular endothelium and damages it by direct infection, which leads to apoptosis and release of tissue factor (TF) and von Willebrand factor (vWF). This leads to activation of the complement pathway and activation of neutrophils, monocytes, and lymphocytes, which lead to the release of interleukin-l (IL-1), interleukin-6 (IL-6), interleukin-10 (IL-10), and tumor necrosis factor-alpha (TNF-α). SARS-CoV-2 also directly activates platelets and megakaryocytes, which activates the extrinsic coagulation pathway, which leads to the formation of fibrin from fibrinogen. Fibrin degradation products (FDPs) are also released. Vascular cell adhesion molecule (VCAM-1), intercellular cell adhesion molecule (ICAM-1), and E-selectin present in the endothelium play an important proinflammatory role. Therefore, a combination of endothelial damage and inflammation leads to a hypercoagulable state that leads to microvascular or macrovascular clots, which cause blockage of vessels and infarction or gangrene
Paper: Thrombosis leading to acute abdomen in corona virus disease- 19:A case series. Zia Hashim, et al. Indian J Gastroenterol. 2022 Jul 30 ;41(3):313-318. PMC9362381, F4
Pathway figure: Thrombosis leading to acute abdomen in corona virus disease- 19:A case series
